# Candicidin Drug Metabolism Action Pathway (SMP0143572, PW145240)

Organism: Homo sapiens
Category: Metabolite Pathway / Drug Action

## Compounds and other labels in the diagram
Candicidin